Enzyme class EC 1.16.98.-: Oxidoreductases > Oxidizing metal ions > With other known acceptors

Members:

- EC 1.16.98.1: Transferred entry: 1.16.9.1 (iron:rusticyanin reductase)
